MNXR155861: Demand for 6-Hydroxydopamine-Quinone

Reaction: 6-Hydroxydopamine-Quinone [side 1] = 6-Hydroxydopamine-Quinone [side 2]
Mass and charge balanced. Transport between compartments.
Compounds:
- 6-Hydroxydopamine-Quinone (MNXM744462; biggM:6hddopaqn), C9H11NO2, charge 0, SMILES CC1=CC(=O)C(CCN)=CC1=O

The same reaction in each source database:
- BiGG DM_6hddopaqn_c (Demand for 6-Hydroxydopamine-Quinone): 6-Hydroxydopamine-Quinone [model boundary] = 6-Hydroxydopamine-Quinone [cytosol]
